Spliceosome, A complex
Homo sapiens, CORUM

Spliceosomes assemble in a series of consecutive steps that produce complexes E, A, B and C.

Synonyms: Prespliceosomal A complex
Functions: mRNA splicing, via spliceosome; spliceosomal complex
Cell line: HeLa nuclear extract
Purification: affinity chromatography technology; cosedimentation through density gradient; electron microscopy
Reference: PMID 17332742

Subunits (112):
- ACIN1 (apoptotic chromatin condensation inducer 1): Apoptotic chromatin condensation inducer in the nucleus
- AGGF1 (angiogenic factor with G-patch and FHA domains 1): Angiogenic factor with G patch and FHA domains 1
- BCAS2 (BCAS2 pre-mRNA processing factor): Pre-mRNA-splicing factor SPF27
- BUB3 (BUB3 mitotic checkpoint protein): Mitotic checkpoint protein BUB3
- CCAR1 (cell division cycle and apoptosis regulator 1): Cell division cycle and apoptosis regulator protein 1
- CCAR2 (cell cycle and apoptosis regulator 2): Cell cycle and apoptosis regulator protein 2
- CD2BP2 (CD2 cytoplasmic tail binding protein 2): CD2 antigen cytoplasmic tail-binding protein 2
- CDC5L (cell division cycle 5 like): Cell division cycle 5-like protein
- CDK11A (cyclin dependent kinase 11A): Cyclin-dependent kinase 11A
- CFAP20 (cilia and flagella associated protein 20): Cilia- and flagella-associated protein 20
- CHERP (calcium homeostasis endoplasmic reticulum protein): Calcium homeostasis endoplasmic reticulum protein
- CIRBP (cold inducible RNA binding protein): Cold-inducible RNA-binding protein
- CTNNBL1 (catenin beta like 1): Beta-catenin-like protein 1
- CWC15 (CWC15 spliceosome associated protein): Spliceosome-associated protein CWC15 homolog
- DDX17 (DEAD-box helicase 17): Probable ATP-dependent RNA helicase DDX17
- DDX23 (DEAD-box helicase 23): Probable ATP-dependent RNA helicase DDX23
- DDX42 (DEAD-box helicase 42): ATP-dependent RNA helicase DDX42
- DDX46 (DEAD-box helicase 46): Probable ATP-dependent RNA helicase DDX46
- DDX5 (DEAD-box helicase 5): Probable ATP-dependent RNA helicase DDX5
- DHX15 (DEAH-box helicase 15): ATP-dependent RNA helicase DHX15
- DHX9 (DExH-box helicase 9): ATP-dependent RNA helicase A
- DNAJC8 (DnaJ heat shock protein family (Hsp40) member C8): DnaJ homolog subfamily C member 8
- EFTUD2 (elongation factor Tu GTP binding domain containing 2): 116 kDa U5 small nuclear ribonucleoprotein component
- ELAVL1 (ELAV like RNA binding protein 1): ELAV-like protein 1
- FUS (FUS DNA/RNA binding protein): RNA-binding protein FUS
- HNRNPA1 (heterogeneous nuclear ribonucleoprotein A1): Heterogeneous nuclear ribonucleoprotein A1
- HNRNPA2B1 (heterogeneous nuclear ribonucleoprotein A2/B1): Heterogeneous nuclear ribonucleoproteins A2/B1
- HNRNPA3 (heterogeneous nuclear ribonucleoprotein A3): Heterogeneous nuclear ribonucleoprotein A3
- HNRNPAB (heterogeneous nuclear ribonucleoprotein A/B): Heterogeneous nuclear ribonucleoprotein A/B
- HNRNPC (heterogeneous nuclear ribonucleoprotein C): Heterogeneous nuclear ribonucleoproteins C1/C2
- HNRNPK (heterogeneous nuclear ribonucleoprotein K): Heterogeneous nuclear ribonucleoprotein K
- HNRNPR (heterogeneous nuclear ribonucleoprotein R): Heterogeneous nuclear ribonucleoprotein R
- HNRNPU (heterogeneous nuclear ribonucleoprotein U): Heterogeneous nuclear ribonucleoprotein U
- HNRNPUL1 (heterogeneous nuclear ribonucleoprotein U like 1): Heterogeneous nuclear ribonucleoprotein U-like protein 1
- HSPA8 (heat shock protein family A (Hsp70) member 8): Heat shock cognate 71 kDa protein
- HTATSF1 (HIV-1 Tat specific factor 1): 17S U2 SnRNP complex component HTATSF1
- ILF2 (interleukin enhancer binding factor 2): Interleukin enhancer-binding factor 2
- ILF3 (interleukin enhancer binding factor 3): Interleukin enhancer-binding factor 3
- NCBP1 (nuclear cap binding protein subunit 1): Nuclear cap-binding protein subunit 1
- NCBP2 (nuclear cap binding protein subunit 2): Nuclear cap-binding protein subunit 2
- NRIP2 (nuclear receptor interacting protein 2): Nuclear receptor-interacting protein 2
- PCBP1 (poly(rC) binding protein 1): Poly(rC)-binding protein 1
- PHF5A (PHD finger protein 5A): PHD finger-like domain-containing protein 5A
- PLRG1 (pleiotropic regulator 1): Pleiotropic regulator 1
- PNN (pinin, desmosome associated protein): Pinin
- PPP1CA (protein phosphatase 1 catalytic subunit alpha): Serine/threonine-protein phosphatase PP1-alpha catalytic subunit
- PPP1R8 (protein phosphatase 1 regulatory subunit 8): Nuclear inhibitor of protein phosphatase 1
- PQBP1 (polyglutamine binding protein 1): Polyglutamine-binding protein 1
- PRCC (proline rich mitotic checkpoint control factor): Proline-rich protein PRCC
- PRPF19 (pre-mRNA processing factor 19): Pre-mRNA-processing factor 19
- PRPF3 (pre-mRNA processing factor 3): U4/U6 small nuclear ribonucleoprotein Prp3
- PRPF40A (pre-mRNA processing factor 40A): Pre-mRNA-processing factor 40 homolog A
- PRPF6 (pre-mRNA processing factor 6): Pre-mRNA-processing factor 6
- PRPF8 (pre-mRNA processing factor 8): Pre-mRNA-processing-splicing factor 8
- PUF60 (poly(U) binding splicing factor 60): Poly(U)-binding-splicing factor PUF60
- RBM10 (RNA binding motif protein 10): RNA-binding protein 10
- RBM17 (RNA binding motif protein 17): Splicing factor 45
- RBM25 (RNA binding motif protein 25): RNA-binding protein 25
- RBM39 (RNA binding motif protein 39): RNA-binding protein 39
- RBM5 (RNA binding motif protein 5): RNA-binding protein 5
- RBMX (RNA binding motif protein X-linked): RNA-binding motif protein, X chromosome
- RNPS1 (RNA binding protein with serine rich domain 1): RNA-binding protein with serine-rich domain 1
- SAP30BP (SAP30 binding protein): SAP30-binding protein
- SART1 (spliceosome associated factor 1, recruiter of U4/U6.U5 tri-snRNP): U4/U6.U5 tri-snRNP-associated protein 1
- SEC31B (SEC31 homolog B, COPII component): Protein transport protein Sec31B
- SF1 (splicing factor 1): Splicing factor 1
- SF3A1 (splicing factor 3a subunit 1): Splicing factor 3A subunit 1
- SF3A2 (splicing factor 3a subunit 2): Splicing factor 3A subunit 2
- SF3A3 (splicing factor 3a subunit 3): Splicing factor 3A subunit 3
- SF3B1 (splicing factor 3b subunit 1): Splicing factor 3B subunit 1
- SF3B2 (splicing factor 3b subunit 2): Splicing factor 3B subunit 2
- SF3B3 (splicing factor 3b subunit 3): Splicing factor 3B subunit 3
- SF3B4 (splicing factor 3b subunit 4): Splicing factor 3B subunit 4
- SF3B5 (splicing factor 3b subunit 5): Splicing factor 3B subunit 5
- SF3B6 (splicing factor 3b subunit 6): Splicing factor 3B subunit 6
- SMNDC1 (survival motor neuron domain containing 1): Survival of motor neuron-related-splicing factor 30
- SNRNP200 (small nuclear ribonucleoprotein U5 subunit 200): U5 small nuclear ribonucleoprotein 200 kDa helicase
- SNRNP70 (small nuclear ribonucleoprotein U1 subunit 70): U1 small nuclear ribonucleoprotein 70 kDa
- SNRPA (small nuclear ribonucleoprotein polypeptide A): U1 small nuclear ribonucleoprotein A
- SNRPA1 (small nuclear ribonucleoprotein polypeptide A'): U2 small nuclear ribonucleoprotein A'
- SNRPB (small nuclear ribonucleoprotein polypeptides B and B1): Small nuclear ribonucleoprotein-associated proteins B and B'
- SNRPB2 (small nuclear ribonucleoprotein polypeptide B2): U2 small nuclear ribonucleoprotein B''
- SNRPC (small nuclear ribonucleoprotein polypeptide C): U1 small nuclear ribonucleoprotein C
- SNRPD1 (small nuclear ribonucleoprotein D1 polypeptide): Small nuclear ribonucleoprotein Sm D1
- SNRPD2 (small nuclear ribonucleoprotein D2 polypeptide): Small nuclear ribonucleoprotein Sm D2
- SNRPD3 (small nuclear ribonucleoprotein D3 polypeptide): Small nuclear ribonucleoprotein Sm D3
- SNRPE (small nuclear ribonucleoprotein polypeptide E): Small nuclear ribonucleoprotein E
- SNRPF (small nuclear ribonucleoprotein polypeptide F): Small nuclear ribonucleoprotein F
- SNRPG (small nuclear ribonucleoprotein polypeptide G): Small nuclear ribonucleoprotein G
- SRRM1 (serine and arginine repetitive matrix 1): Serine/arginine repetitive matrix protein 1
- SRRM2 (serine/arginine repetitive matrix 2): Serine/arginine repetitive matrix protein 2
- SRRT (serrate, RNA effector molecule): Serrate RNA effector molecule homolog
- SRSF1 (serine and arginine rich splicing factor 1): Serine/arginine-rich splicing factor 1
- SRSF2 (serine and arginine rich splicing factor 2): Serine/arginine-rich splicing factor 2
- SRSF3 (serine and arginine rich splicing factor 3): Serine/arginine-rich splicing factor 3
- SRSF4 (serine and arginine rich splicing factor 4): Serine/arginine-rich splicing factor 4
- SRSF5 (serine and arginine rich splicing factor 5): Serine/arginine-rich splicing factor 5
- SRSF6 (serine and arginine rich splicing factor 6): Serine/arginine-rich splicing factor 6
- SRSF7 (serine and arginine rich splicing factor 7): Serine/arginine-rich splicing factor 7
- SRSF9 (serine and arginine rich splicing factor 9): Serine/arginine-rich splicing factor 9
- SUGP1 (SURP and G-patch domain containing 1): SURP and G-patch domain-containing protein 1
- SYNCRIP (synaptotagmin binding cytoplasmic RNA interacting protein): Heterogeneous nuclear ribonucleoprotein Q
- TCERG1 (transcription elongation regulator 1): Transcription elongation regulator 1
- TRA2B (transformer 2 beta homolog): Transformer-2 protein homolog beta
- TRIR (telomerase RNA component interacting RNase): Telomerase RNA component interacting RNase
- U2AF1 (U2 small nuclear RNA auxiliary factor 1): Splicing factor U2AF 35 kDa subunit
- U2AF2 (U2 small nuclear RNA auxiliary factor 2): Splicing factor U2AF 65 kDa subunit
- U2SURP (U2 snRNP associated SURP domain containing): U2 snRNP-associated SURP motif-containing protein
- WBP11 (WW domain binding protein 11): WW domain-binding protein 11
- YBX1 (Y-box binding protein 1): Y-box-binding protein 1
- ZC3H18 (zinc finger CCCH-type containing 18): Zinc finger CCCH domain-containing protein 18
- ZNF207 (zinc finger protein 207): BUB3-interacting and GLEBS motif-containing protein ZNF207
